Pathway figure: FAK/Src signaling pathway
Paper: A Triazaspirane Derivative Inhibits Migration and Invasion in PC3 Prostate Cancer Cells. Javier de Jesús Vasconcelos-Ulloa, et al. Molecules. 2023 Jun;28(11). PMC10254162, F11
Possible Homo sapiens genes, matched automatically to the figure's text: SRC, CRK, DOCK1, CDC42

Caption: The FAK/Src signaling pathway. Association of the FAK/Src signaling pathway with various mechanisms involved in tumor progression (angiogenesis and cell migration and invasion). [from the figure filopodia formation]
